Pathway figure: Sensing viral RNAs by Dicer/RIG-I like ATPases across species
Paper: Sensing viral RNAs by Dicer/RIG-I like ATPases across species. Simona Paro, et al. Curr Opin Immunol. ;0:106-113. PMC4336672, F1
Candidate Homo sapiens genes, from OCR of the figure and alias matching: JAK3, DICER1, STAT5B, STAT6, IRF3, MAVS, STAT2, STAT1, IFNAR1, STAT3, STAT4, JAK1, TYK2, JAK2, STAT5A

Caption: Schematic representation of antiviral pathways in the nematode C. elegans, insects and mammals. Signalling DRAs are shown in light orange, catalytic DRAs in dark orange (RNaseIII domains highlighted in grey) and dsRBD cofactors in green. Cell autonomous primary responses are illustrated in the top panel, and secondary responses amplifying antiviral immunity are shown in the bottom panel. In D. melanogaster, the cytokines Upd2 and Upd3 activate the Jak/STAT pathway through the receptor Domeless [], whereas in cells from the mosquito Culex fasciculatus, Vago triggers activation of the pathway through an unknown receptor []. Although also associated with antiviral activity in Drosophila, the exact function of Vago in this organism is still unclear. In undifferentiated mouse cells, virus-derived siRNAs contribute to antiviral immunity [–].
